A lipid-related gene of Arabidopsis thaliana (LIPID MAPS Proteome Database).

EC Number: 3.1.1.-
Similarity: Belongs to the 'GDSL' lipolytic enzyme family. {ECO:0000305}.
Subcellular Location: Secreted {ECO:0000305}.
BioCyc pathways: triacylglycerol degradation
GO function: hydrolase activity, acting on ester bonds (IEA)
GO process: lipid catabolic process (IEA)
GO component: apoplast (IDA)
Domains: Lipase, GDSL

The entry described above is AT3G16370, GDSL esterase/lipase (Arabidopsis thaliana).